Organism: Arabidopsis thaliana
Source: PlantGSEA

Genes (65):
HBP1, AT1G63190, AT1G55550, AT1G80130, AT2G05160, MYB59, AT2G28780, BLH6, SQP2, HVA22B, AT2G25890, AT1G16850, NAC080, PGAZAT, BBX31, AT1G27480, CHI, AT2G27660, AT3G04140, AT2G15020, AT1G62780, bZIP58, COL9, AT3G01350, CYP78A6,
TRFL3, SEX1, AT1G24530, CRA1, AT3G15670, AT1G69760, AT2G43590, AT5G55220, THIC, RD20, PMEPCRF, ATPMEPCRD, ICL, NRT1.5, CYS2, AT5G59930, TBL10, AT1G72100, AT2G41670, PLP1, GLYI4, POR C, AT4G01610, GEA6, AT5G01300,
RGL2, AT5G17760, ABCG30, AAE7, LEA18, NCED9, HSFA1E, ANNAT4, AT4G32190, AT4G37230, AT5G55620, ARO3, AT5G45850, AT1G78850, AT4G35030

Genes Negatively Regulated by HY5 (Table 1 PubmedID:17337630)

Gene set: LEE_HY5_DN
The transcription factor LONG HYPOCOTYL5 (HY5) acts downstream of NA families of the photoreceptors and promotes photomorphogenesis. Although it is well accepted that HY5 acts to regulate target gene expression, in vivo binding of HY5 to any of its target gene promoters has yet to be demonstrated. Here, we used a chromatin immunoprecipitation procedure to verify suspected in vivo HY5 binding sites. We demonstrated that in vivo association of HY5 with promoter targets is not altered under distinct light qualities or during light-to-dark transition. Coupled with DNA chip hybridization using a high-density 60-nucleotide oligomer microarray that contains one probe for every 500 nucleotides over the entire Arabidopsis thaliana genome, we mapped genome-wide in vivo HY5 binding sites. This analysis showed that HY5 binds preferentially to promoter regions in vivo and revealed >3000 chromosomal sites as putative HY5 binding targets. HY5 binding targets tend to be enriched in the early light-responsive genes and transcription factor genes. Our Data thus support a model in which HY5 is a high hierarchical regulator of the transcriptional cascades for photomorphogenesis.
Authors: Liming Lai and Xijin Ge
Collection: Literature
